A biochemical reaction

Equation:
Protein-omega-N-(ADP-D-ribosyl)-L-arginine + H2O <=> ADP-ribose + Protein-L-arginine

Compounds:
- H2O (C00001, H2O)
- ADP-ribose (C00301, C15H23N5O14P2)
- Protein-L-arginine (C00613, C7H13N5O2R2)
- Protein-omega-N-(ADP-D-ribosyl)-L-arginine (C16011, C22H34N10O15P2R2)

Substrate-product pairs:
- Protein-L-arginine / Protein-omega-N-(ADP-D-ribosyl)-L-arginine (RC00178)
- ADP-ribose / Protein-omega-N-(ADP-D-ribosyl)-L-arginine (RC00481)

Name of this reaction: protein-omega-N-(ADP-D-ribosyl)-L-arginine ADP-ribosylhydrolase
KEGG reaction R07626

Enzymes:
- [protein ADP-ribosylarginine] hydrolase (EC 3.2.2.19)

Cross-references:
- RHEA: 14888 47323
